Candidate Homo sapiens genes, from OCR of the figure and alias matching: MSH2, MSH6, MSH3, ATM, ERCC1, RAD51, BRCA1, XRCC4

Caption: Schematic overview of DNA-repair pathway. Several DNA-repair pathways are involved in maintaining cell genomic stability; these include direct repair (DR), base-excision repair (BER), nucleotide-excision repair (NER), mismatch repair (MMR), homologous recombination (HR), and nonhomologous end joining (NHEJ). More than 150 proteins are involved. Only selected genes of each pathway are shown here. [Adapted from Fishel et al. ().]
Paper: Redox Regulation of DNA Repair: Implications for Human Health and Cancer Therapeutic Development. Meihua Luo, et al. Antioxid Redox Signal. 2010 Jun 1;12(11):1247-1269. PMC2864659, F1
Pathway figure: Schematic overview of DNA-repair pathway
